EC 1.1.1.21: aldose reductase (BRENDA) (part 13 of 17)
Reaction: alditol + NAD(P)+ = aldose + NAD(P)H + H+
Source tissue in Rattus norvegicus: lens [Cromlish 1983, Sato 1995, Da Settimo 2005a, Cecconi 2002, Da Settimo 2005b, Jang 2007, Lee 2008a, Alexiou 2008, Wang 2007, Jung 2008a, Lee 2009, Ha 2009, Jung 2008b, Kim 2010, Lee 2010, Kato 2010, Xu 2010, Nakamura 2013, Lee 2016, Hlavac 2021, Lee 2017]; skeletal muscle [Cromlish 1983]; adrenal gland [Inazu 1994, Chung 2009, Endo 2009b]; muscle (aortic smooth muscle cell) [Yabe-Nishimura 2003, Chang 2002]; erythrocyte [Srivastava 2003, Stefek 2011]; heart [Hwang 2002, Hwang 2005, Endo 2009b, Alim 2017]; muscle (vascular smooth muscle cell) [Ramana 2002]; heart (cultured cardiomyocyte) [Galvez 2003]; aorta [Srivastava 2006, Tammali 2010]; smooth muscle vascular cell [Srivastava 2006]; lens (cultured, healthy and diabetic lens) [Srivastava 2005]; myocardium [Hwang 2005]; kidney [Drel 2006, Bozdag-Duendar 2008, Das-Evcimen 2008, Endo 2009b, Celestina 2020, Alim 2017, Celestina 2019]; heart (healthy and ischemic, left ventricular tissue) [Kaiserova 2006]; heart (ischemic heart) [Kaiserova 2006]; aorta (vascular smooth muscle cells) [Ramana 2006a]; smooth muscle (vascular cells) [Ramana 2006a]; lens (of diabetic rats) [Mylari 2005]; nerve (of diabetic rats) [Mylari 2005]; kidney (isoform ALR1) [Stefek 2008, Papastavrou 2017]; lens (isoform ALR2) [Stefek 2008, Papastavrou 2017]; colon [Endo 2009b]; endothelial cell [Endo 2009b]; fibroblast [Endo 2009b]; liver [Endo 2009b, Alim 2017]; lung [Endo 2009b]; the mRNA is detected in all rat tissues besides the brain, but contents in rat tissues other than the lung, stomach and adrenal gland are low [Endo 2009b]; ovary [Endo 2009b]; small intestine [Endo 2009b]; stomach [Endo 2009b]; vascular smooth muscle cell [Reddy 2009, Tammali 2010]; endothelium (aortic, higher activity in aged compared to young rats) [Hallam 2010]; smooth muscle cell [Hallam 2010]; lens (ALR2) [Pegklidou 2010]; retina [Obrosova 2010]; brain [Alim 2017]
Post-translational modification in Rattus norvegicus: no glycoprotein [Cromlish 1983]
Variants in Rattus norvegicus: C298S (similar sensitivity against Cu2+ as wild-type) [Cecconi 2002]; mutation of residues Trp111, His110, Tyr48 or Trp20 leads to a significant reduction in aldose reductase activity [Yang 2019]
Subunits in Rattus norvegicus: monomer [Cromlish 1983, Zheng 2012a]; monomer (1 * 36500, SDS-PAGE) [Inazu 1994]
Molecular weight in Rattus norvegicus: 36500 Da [Inazu 1994]; 36000 SDS-PAGE [Chung 2009]; 35000 Da (gel filtration) [Endo 2009b]; 36000 Da (SDS-PAGE) [Endo 2009b]
pH optimum in Rattus norvegicus: 6.5 [Inazu 1994]; 7.4 (assay at) [Srivastava 2005]; 6 (assay at) [Kaiserova 2006]; 7 (assay at) [Mylari 2005, Kim 2010, Lee 2010, Nakamura 2013]; 6.2 (assay at) [Da Settimo 2005b, Xu 2010, Qin 2015]; 7.2 (assay at) [Pegklidou 2010]; 6.2 (assay at, ALR2) [Yang 2012, Ramunno 2012, Hussain 2014]; 7.2 (assay at, ALR1) [Yang 2012, Ramunno 2012]
Temperature optimum in Rattus norvegicus: 37 °C (assay at) [Srivastava 2005, Kim 2010, Lee 2010, Xu 2010]; 25 °C (assay at) [Kaiserova 2006]; 24 °C (assay at) [Mylari 2005]; 30 °C (assay at) [Da Settimo 2005b, Nakamura 2013, Qin 2015]; 30 °C (assay at, ALR2) [Yang 2012, Ramunno 2012, Hussain 2014]; 37 °C (assay at, ALR1) [Yang 2012, Ramunno 2012]
pH stability in Rattus norvegicus: 6-8 (the NADPH-linked pyridine-3-aldehyde reductase activity is gradually increased by decreasing pH from 8.0 to 6.0) [Endo 2009b]
Stability in Rattus norvegicus: enzyme is not stable unless dithiothreitol in micromolar range is present [Cecconi 2002]
Crystal structure in Rattus norvegicus: hanging drop vapour diffusion method, using 0.1 M HEPES pH 7.5, 20% (w/v) polyethylene glycol 4000 and 10% (v/v) 2-propanol [Chung 2009]; purified recombinant enzyme in ternary/binary complex with inhibitor nitazoxanide and/or NADP+, or with NADP+ and glyceraldehyde, for enzyme-NADP+-nitazoxanide complex, enzyme-NADP+ crystals are soaked in a saturated solution of nitazoxanide containing 50% N,N-dimethylformamide, 50 mM ammonium citrate, pH 5.0, and 12.5% PEG 6000, for enzyme-NADP+-D-glyceraldehyde complex, enzyme-NADP+ crystals are soaked in a solution containing 20% pyridine, 0.3 M D,L-glyceraldehyde, 50 mM ammonium citrate, pH 5.0, and 12.5% m/v PEG 6000, X-ray diffraction structure determination and analysis, modeling [Zheng 2012a]; molecular docking predicts the binding sites between aldose reductase and gigantol to be residues Trp111, His110, Tyr48 and Trp20 [Yang 2019]; docking studies of rhodanine-3-hippuric acid and its benzylidene derivatives [Celestina 2019]
Cloning in Rattus norvegicus: expression in Escherichia coli [Sato 1995]; expressed in Escherichia coli BL21 (DE3) pLysS cells [Chung 2009]; expressed in Escherichia coli and in YPEN-1 and NRK cells [Endo 2009b]
Purification in Rattus norvegicus: wild type and expressed in Escherichia coli [Sato 1995]; native enzyme partially from left ventricular tissue, by ultracentrifugation and gel filtration [Kaiserova 2006]; native enzyme partially from lens by ammonium sulfate fractionation and dialysis [Da Settimo 2005b]; Q-Sepharose column chromatography, Sephadex G-100 gel filtration, and Red-Sepharose column chromatography [Chung 2009]; Q-Sepharose column chromatography and Sephadex G-100 gel filtration [Endo 2009b]; ALR2 partially from lenses [Pegklidou 2010]
Application in Rattus norvegicus: medicine (myocardial enzyme activity is increased during ischemia, partially due to activation by nitric oxide, enzyme inhibition increases glycolysis and glucose oxidation) [Hwang 2002]; medicine (inhibition of enzyme inhibits vascular smooth muscle cell growth upon injuries via a decrease in activity of transcription factor NF-kappaB) [Ramana 2002]; medicine (inhibition of enzyme by zolrestat attenuates apoptosis in sorbitol-treated cells. Hyperosmolarity-induced cell death requires induction of enzyme as well as a decrease in intracellular glutathione levels) [Galvez 2003]; medicine (treatment with the nitric oxide synthase inhibitor, N-nitro-L-arginine methyl ester prevented ischemia-induced aldose reductase activation and myocardial sorbitol accumulation in rat hearts subjected to global ischemia ex vivo or coronary ligation in situ, whereas inhibition of inducible nitric oxide synthase and neuronal nitric oxide synthase have no effect. Activation of aldose reductase in the ischemic heart is abolished by pretreatment with peroxynitrite scavengers hesperetin or 5,10,15,20-tetrakis-[4-sulfonatophenyl]-porphyrinato-iron [III]) [Kaiserova 2006]; medicine (inhibition of aldose reductase may represent a useful strategy for treating vascular inflammation associated with diabetes) [Reddy 2009]
Names used in Rattus norvegicus: AKR1B [Srivastava 2003]; aldose reductase [Srivastava 2006, Srivastava 2005, Hwang 2005, Drel 2006, Kaiserova 2006, Mylari 2005, Da Settimo 2005b, Jung 2008a, Reddy 2009, Lee 2009, Ha 2009, Jung 2008b, Hallam 2010, Kim 2010, Lee 2010, Pegklidou 2010, Tammali 2010, Obrosova 2010, Xu 2010, Stefek 2011, Yang 2012, Zheng 2012a, Ramunno 2012, Nakamura 2013, Qin 2015]; aldose reductase [Lee 2016]; ARI [Hwang 2005]; AR [Kaiserova 2006]; ALR2 [Da Settimo 2005b, Kato 2010, Pegklidou 2010, Yang 2012, Ramunno 2012, Hussain 2014, Qin 2015, Celestina 2020, Hlavac 2021]; AKR1B14 [Chung 2009]; aldose reductase-like protein [Chung 2009]; RLAR [Jung 2008a, Ha 2009, Jung 2008b]; AKR1B13 [Endo 2009b]; aldo-keto reductase [Endo 2009b]; ALR [Lee 2009]; aldehyde reductase [Kato 2010, Ramunno 2012]; aldose reductase 2 [Kato 2010]; ALR1 [Kato 2010, Yang 2012, Ramunno 2012]; AKR1B1 [Qin 2015]

Protein in Bos taurus: studied in [Sheaff 1976, Cromlish 1983, Halder 1984, Cecconi 2002, Dal Monte 2005, Moschini 2006, Du 2006, Maccari 2005, Rakowitz 2006, Pau 2006, Maccari 2010]; calf; 2 enzymes AR I (ALR 1) and AR II (ALR 2) [Dons 1976]; calf [Hayman 1965, Attwood 1974]; ox, low-KM enzyme subtype [Ryle 1984, Ryle 1985]; 2 enzymes AR I (ALR 1) and AR II (ALR 2) [Marini 1995]; AKR1B1 (P16116) [Balestri 2015a, Balestri 2015b, Iqbal 2015, Del-Corso 2013]
Natural substrates and products in Bos taurus: aldose + NAD(P)H <=> alditol + NAD(P)+ [Sheaff 1976, Cromlish 1983, Dons 1976, Hayman 1965, Attwood 1974, Halder 1984, Ryle 1984, Ryle 1985]; D-glucose + NADPH + H+ -> D-sorbitol + NADP+ (glucose free aldehyde is conceivably the form that is susceptible to the enzyme action) [Balestri 2015a]; D-glucose + NADPH + H+ -> D-sorbitol + NADP+ [Balestri 2015b]; due to the unavoidable presence of the hemiacetal, glucose reduction by aldose reductase occurs under different conditions with respect to other relevant enzyme substrates, such as alkanals and alkenals, coming from membrane lipid peroxidation [Balestri 2015b]; D-glucose + NADPH + H+ -> sorbitol + NADP+ [Del-Corso 2013]
Substrates and products in Bos taurus: alditol + NAD(P)+ <=> aldose + NAD(P)H [Sheaff 1976, Cromlish 1983, Dons 1976, Hayman 1965, Attwood 1974, Halder 1984, Ryle 1984, Ryle 1985]; 4-nitrobenzaldehyde + NAD(P)H -> 4-nitrobenzyl alcohol + NAD(P)+ [Cromlish 1983, Attwood 1974]; D-glucose + NAD(P)H <=> sorbitol + NAD(P)+ [Cromlish 1983]; D-glucuronate + NAD(P)H <=> ? [Cromlish 1983, Hayman 1965, Ryle 1984]; D-xylose + NAD(P)H <=> xylitol + NAD(P)+ [Cromlish 1983, Hayman 1965, Halder 1984, Ryle 1984]; xylitol + NAD(P)+ <=> D-xylose + NAD(P)H + H+ [Cromlish 1983, Hayman 1965, Attwood 1974, Halder 1984, Ryle 1984]; aldose + NAD(P)H <=> alditol + NAD(P)+ (wide specificity) [Hayman 1965]; D-erythrose + NAD(P)H -> erythritol + NAD(P)+ [Hayman 1965]; D-glucuronolactone + NADPH -> ? [Hayman 1965]; D-ribose + NAD(P)H <=> ribitol + NAD(P)+ [Hayman 1965]; DL-glyceraldehyde + NAD(P)H <=> glycerol + NAD(P)+ [Hayman 1965, Halder 1984, Marini 1995]; isobutyraldehyde + NADPH + H+ -> isobutanol + NADP+ [Hayman 1965]; acetaldehyde + NAD(P)H + H+ -> ethanol + NAD(P)+ [Attwood 1974]; benzaldehyde + NAD(P)H -> benzyl alcohol + NAD(P)+ [Attwood 1974]; butyraldehyde + NAD(P)H -> butanol + NAD(P)+ [Attwood 1974]; D-glucose + NAD(P)H <=> sorbitol + NAD(P)+ (low activity) [Attwood 1974]; D-xylose + NAD(P)H <=> xylitol + NAD(P)+ (low activity) [Attwood 1974]; dihydroxyacetone + NAD(P)H -> glycerol + NAD(P)+ [Attwood 1974]; n-pentanal + NAD(P)H + H+ -> n-pentanol + NAD(P)+ [Attwood 1974]; propionaldehyde + NAD(P)H -> propanol + NAD(P)+ [Attwood 1974]; succinic semialdehyde + NADH + H+ -> 4-hydroxybutyrate + NAD+ [Attwood 1974, Ryle 1984]; D-fructose + NAD(P)H + H+ <=> D-arabino-hexitol + NAD(P)+ [Halder 1984]; D-glucose + NAD(P)H -> sorbitol + NAD(P)+ [Halder 1984]; D-glucose 6-phosphate + NADPH + H+ <=> ? [Ryle 1984]; pyridine-3-aldehyde + NAD(P)H <=> 3-hydroxypyridine + NAD(P)+ (low-KM enzyme subtype) [Ryle 1984, Ryle 1985]; glyceraldehyde + NADPH + H+ -> glycerol + NADP+ [Dal Monte 2005, Du 2006, Maccari 2005, Rakowitz 2006]; DL-glyceraldehyde + NADPH + H+ -> glycerol + NADP+ [Moschini 2006, Balestri 2015b]; DL-glyceraldehyde + NADPH + H+ -> DL-glycerol + NADP+ [Maccari 2010]; DL-glyceraldehyde + NADPH -> glycerol + NADP+ [Balestri 2015a]; L-idose + NADPH + H+ -> alditol + NADP+ (glucose free aldehyde is conceivably the form that is susceptible to the enzyme action) [Balestri 2015a]; despite being claimed as an in vivo substrate of aldehyde reductase, D-glucose is not an ideal substrate for the enzyme. It displays a kcat comparable with other physiological and nonphysiological substrates. Glucose is poorly recognized by the enzyme with a measured KM ranging between 35 and 212 mM. L-idose, the C5 epimer of D-glucose, is a good substrate in studies on aldose reductase and for measurement of enzyme activity, as it mimics glucose and confirms the multitask nature of the catalytic site. L-Idose offers a much more suitable concentration of the free aldehyde form for activity measurements [Balestri 2015a]
Substrates and products in Bos taurus: 4-nitrobenzaldehyde + NADPH + H+ -> ? [Balestri 2015b]; D-erythrose + NADPH + H+ -> ? [Balestri 2015b]; D-galactose + NADPH + H+ -> ? [Balestri 2015b]; D-ribose + NADPH + H+ -> ? [Balestri 2015b]; D-xylose + NADPH + H+ -> ? [Balestri 2015b]; L-idose + NADPH + H+ -> alditol + NADP+ [Balestri 2015b]; L-threose + NADPH + H+ -> ? [Balestri 2015b]; ability of the enzyme to interact and reduce highly hydrophilic and bulky substrates, substrate specificity an kinetics, overview [Balestri 2015b]; 3-glutathionyl-4-hydroxynonanal + NADPH + H+ -> ? + NADP+ [Del-Corso 2013]; 4-hydroxynonenal + NADPH + H+ -> 4-hydroxynonanol + NADP+ [Del-Corso 2013]; L-glyceraldehyde + NADPH + H+ -> ? + NADP+ [Del-Corso 2013]
Cofactors in Bos taurus: NADH (50%) [Attwood 1974]; NADH [Halder 1984, Ryle 1984, Ryle 1985]; NADP+ [Halder 1984, Ryle 1984, Ryle 1985]; NADPH [Dal Monte 2005, Du 2006, Maccari 2005, Rakowitz 2006, Maccari 2010, Balestri 2015a]; NADPH (NADPH-dependent enzyme) [Balestri 2015b]; NADPH (dependent on) [Del-Corso 2013]
Activators (+) in Bos taurus: SO42- (stimulation) [Sheaff 1976, Dons 1976]; SO42- (ammonium and lithium salt is somewhat more effective than sodium and potassium salt) [Dons 1976]; Sodium phosphate (at pH 5.0-5.8 and pH 7.2) [Ryle 1984]
Inhibitors (-) in Bos taurus: 2'-AMP [Sheaff 1976, Attwood 1974]; glyceraldehyde (substrate inhibition) [Sheaff 1976, Halder 1984]; NADP+ [Sheaff 1976]; HgCl2 [Cromlish 1983, Attwood 1974]; 2-Oxodecanoate [Hayman 1965]; 2-oxoglutarate [Hayman 1965]; 2-Oxoheptanoate [Hayman 1965]; 2-Oxohexanoate [Hayman 1965]; 2-Oxoisohexanoate [Hayman 1965]; 2-oxoisopentanoate [Hayman 1965]; 2-oxononanoate [Hayman 1965]; 2-oxooctanoate [Hayman 1965]; 2-oxopentanoate [Hayman 1965]; 3-hydroxybutyrate [Hayman 1965]; acetoacetate [Hayman 1965]; ammonium acetate [Hayman 1965]; NaCl [Hayman 1965, Ryle 1984]; Octanoate [Hayman 1965]; oxaloacetate [Hayman 1965]; 2-mercaptoethanol [Attwood 1974]; 3'-AMP [Attwood 1974]; 5'-AMP [Attwood 1974]; c-3',5'-AMP [Attwood 1974]; dithiothreitol [Attwood 1974]; iodoacetate [Attwood 1974]; p-hydroxymercuribenzoate [Attwood 1974]; sulfhydryl inhibitors [Attwood 1974]; 2-[5-fluoro-2-methyl-1-p-(methylsulphinyl)benzylidine]indene-3-acetic acid (non-competitive) [Halder 1984]; disodium 4,6-dioxo-10-propyl-4H,6H-pyranol[3,2-g-]-quinoline-2,8-dicarboxylate (non-competitive) [Halder 1984]; malondialdehyde (at concentration above 0.8 mM substrate inhibition) [Halder 1984]; NADP+ (competitve to NADPH) [Halder 1984, Ryle 1985]; p-nitrobenzaldehyde (at concentration above 2 mM substrate inhibition) [Halder 1984]; sorbitol (competitive inhibition with NADP+ and glucose) [Halder 1984]; Cl- (at high ionic strength) [Ryle 1984]; NaNO3 [Ryle 1984]; p-Carboxybenzaldehyde (substrate inhibition at higher concentration) [Ryle 1984]; high ionic strength inhibits the enzyme to a higher extent when NADPH instead of NADH is used as a cofactor [Ryle 1985]; pyrid-3-ylcarbinol [Ryle 1985]; Ca2+ (10 mM inhibits complex formation of ALR 2 with alpha-crystallin) [Marini 1995]; Mg2+ (10 mM inhibits complex formation of ALR 2 with alpha-crystallin, induces ALR 2 aggregation and precipitation) [Marini 1995]; CuCl2 (addition of dithiothreitol or 2-mercaptoethanol recovers activity) [Cecconi 2002]; scarcely inhibitory: sorbinil [Cecconi 2002]; zofenoprilat-glutathione disulfide (the enzyme is specifically S-thionylated and inactivated by ZSSG, a homodisulfide formed by GSH and zofenoprilat, an angiotensin-converting enzyme inhibitor carrying a thiol group, which is more stable than glutathione, optimization, overview) [Dal Monte 2005]; Cu2+ (oxidative inactivation of ALR2, ratio Cu2+ to enzyme of 2:1, precipitation of the enzyme occurs at higher Cu2+ concentration, alpha-crystallin stabilizes the enzyme and protects against inactivation and precipitation by Cu2+ with higher efficiency at 37°C compared to 25°C, overview) [Moschini 2006]
Inhibitors (-) in Bos taurus: 1,5-bis(3,4-dihydroxyphenyl)-1,4-pentadiene-3-one (IC50: 0.0034 mM) [Du 2006]; 1,5-bis(3,5-di-tert-butyl-4-hydroxyphenyl)-1,4-pentadiene-3-one (31.0% inhibition at 0.1 mM) [Du 2006]; 1,5-bis(4-hydroxy-3,5-dimethoxyphenyl)-1,4-pentadiene-3-one (IC50: 0.0253 mM) [Du 2006]; 1,5-bis(4-hydroxy-3-methoxyphenyl)-1,4-pentadiene-3-one (IC50: 0.0359 mM) [Du 2006]; 1,5-bis(4-hydroxyphenyl)-1,4-pentadiene-3-one (IC50: 0.0331 mM) [Du 2006]; 2,5-bis(3,4-dihydroxybenzylidene)cyclopentanone (IC50: 0.0026 mM) [Du 2006]; 2,5-bis(3,5-di-tert-butyl-4-hydroxybenzylidene)cyclopentanone (38.2% inhibition at 0.1 mM) [Du 2006]; 2,5-bis(3-bromo-4-hydroxy-5-methoxybenzylidene)cyclopentanone (IC50: 0.0208 mM) [Du 2006]; 2,5-bis(4-hydroxy-3,5-dimethoxybenzylidene)cyclopentanone (IC50: 0.0234 mM) [Du 2006]; 2,5-bis(4-hydroxy-3-methoxybenzylidene)cyclopentanone (IC50: 0.0258 mM) [Du 2006]; 2,5-bis(4-hydroxybenzylidene)cyclopentanone (IC50: 0.0274 mM) [Du 2006]; 2,6-bis(3,4-dihydroxybenzylidene)cyclohexanone (IC50: 0.0029 mM) [Du 2006]; 2,6-bis(3,5-di-tert-butyl-4-hydroxybenzylidene)cyclohexanone (35.8% inhibition at 0.1 mM) [Du 2006]; 2,6-bis(3-bromo-4-hydroxy-5-methoxybenzylidene)cyclohexanone (IC50: 0.021 mM) [Du 2006]; 2,6-bis(4-hydroxy-3,5-dimethoxybenzylidene)cyclohexanone (IC50: 0.0249 mM) [Du 2006]; 2,6-bis(4-hydroxy-3-methoxybenzylidene)cyclohexanone (IC50: 0.0264 mM) [Du 2006]; 2,6-bis(4-hydroxybenzylidene)cyclohexanone (IC50: 0.0275 mM) [Du 2006]; 3,5-bis(3,4-dihydroxybenzylidene)-4-piperidone (IC50: 0.0049 mM) [Du 2006]; 3,5-bis(3,5-di-tert-butyl-4-hydroxybenzylidene)-4-piperidone (29.2% inhibition at 0.1 mM) [Du 2006]; 3,5-bis(3-bromo-4-hydroxy-5-methoxybenzylidene)-4-piperidone (IC50: 0.0208 mM) [Du 2006]; 3,5-bis(4-hydroxy-3,5-dimethoxybenzylidene)-4-piperidone (IC50: 0.0223 mM) [Du 2006]; 3,5-bis(4-hydroxy-3-methoxybenzylidene)-4-piperidone (IC50: 0.0299 mM) [Du 2006]; 3,5-bis(4-hydroxyphenyl)-4-piperidone (IC50: 0.0311 mM) [Du 2006]; bisdemethoxycurcumin (i.e. 1,7-bis(4-hydroxyphenyl)-1,6-heptadiene-3,5-dione, extracted from Curcuma longa roots, IC50: 0.0137 mM) [Du 2006]; curcumin (i.e. 1,7-bis(4-hydroxy-3-methoxyphenyl)-1,6-heptadiene-3,5-dione, extracted from Curcuma longa roots, IC50: 0.0068 mM) [Du 2006]; demethoxycurcumin (i.e. 1-(4-hydroxy-3-methoxyphenyl)-7-(4-hydroxyphenyl)-1,6-heptadiene-3,5-dione, extracted from Curcuma longa roots, IC50: 0.0159 mM) [Du 2006]; no inhibition by 3,5-bis(3,4-dimethoxybenzylidene)-4-piperidone, 1,5-bis(3,4-dimethoxyphenyl)-1,4-pentadiene-3-one, 2,5-bis(3,4-dimethoxybenzylidene)cyclopentanone, and 2,6-bis(3,4-dimethoxybenzylidene)cyclohexanone, at 0.1 mM [Du 2006]

References:
[Sheaff 1976] Sheaff, C.M.; Doughty, C.C. Physical and kinetic properties of homogenous bovine lens aldose reductase (1976), J. Biol. Chem., 251, 2696-2702.
[Cromlish 1983] Cromlish, J.A.; Flynn, T.G. Purification and characterization of two aldose reductase isoenzymes from rabbit muscle (1983), J. Biol. Chem., 258, 3416-3424.
[Dons 1976] Dons, R.F.; Doughty, C.C. Isolation and characterization of aldose reductase from calf brain (1976), Biochim. Biophys. Acta, 452, 1-12.
[Hayman 1965] Hayman, S.; Kinoshita, J.H. Isolation and properties of lens aldose reductase (1965), J. Biol. Chem., 240, 877-882.
[Attwood 1974] Attwood, M.A.; Doughty, C.C. Purification and properties of calf liver aldose reductase (1974), Biochim. Biophys. Acta, 370, 358-368.
[Halder 1984] Halder, A.B.; Crabbe, M.J.C. Bovine lens aldehyde reductase (aldose reductase) (1984), Biochem. J., 219, 33-39.
[Ryle 1984] Ryle, C.M.; Dowling, T.G.; Tipton, K.F. Purification and properties of low-KM aldehyde reductase from ox brain (1984), Biochim. Biophys. Acta, 791, 155-163.
[Ryle 1985] Ryle, C.M.; Tipton, K.F. Kinetic studies with low-KM aldehyde reductase from ox brain (1985), Biochem. J., 227, 621-627.
[Marini 1995] Marini, I.; Bucchioni, L.; Voltarelli, M.; Del Corso, A.; Mura, U. Alpha-crystallin-like molecular chaperone against the thermal denaturation of lens aldose reductase: the effect of divalent metal ions (1995), Biochem. Biophys. Res. Commun., 212, 413-420.
[Sato 1995] Sato, S.; Old, S.; Carper, D.; Kador, P.F. Purification and characterization of recombinant human placental and rat lens aldose reductases expressed in Escherichia coli (1995), Adv. Exp. Med. Biol., 5, 259-268.
[Inazu 1994] Inazu, N.; Nagashima, Y.; Satoh, T.; Fujii, T. Purification and properties of six aldo-keto reductases from rat adrenal gland (1994), J. Biochem., 115, 991-999.
[Da Settimo 2005a] Da Settimo, F.; Primofiore, G.; La Motta, C.; Salerno, S.; Novellino, E.; Greco, G.; Lavecchia, A.; Laneri, S.; Boldrini, E. Spirohydantoin derivatives of thiopyrano[2,3-b]pyridin-4(4H)-one as potent in vitro and in vivo aldose reductase inhibitors (2005), Bioorg. Med. Chem., 13, 491-499.
[Yabe-Nishimura 2003] Yabe-Nishimura, C.; Nishinaka, T.; Iwata, K.; Seo, H.G. Up-regulation of aldose reductase by the substrate, methylglyoxal (2003), Chem. Biol. Interact., 143-144, 317-323.
[Srivastava 2003] Srivastava, S.K.; Ramana, K.V.; Chandra, D.; Srivastava, S.; Bhatnagar, A. Regulation of aldose reductase and the polyol pathway activity by nitric oxide (2003), Chem. Biol. Interact., 143-144, 333-340.
[Hwang 2002] Hwang, Y.C.; Sato, S.; Tsai, J.Y.; Yan, S.; Bakr, S.; Zhang, H.; Oates, P.J.; Ramasamy, R. Aldose reductase activation is a key component of myocardial response to ischemia (2002), FASEB J., 16, 243-245.
[Ramana 2002] Ramana, K.V.; Chandra, D.; Srivastava, S.; Bhatnagar, A.; Aggarwal, B.B.; Srivastava, S.K. Aldose reductase mediates mitogenic signaling in vascular smooth muscle cells (2002), J. Biol. Chem., 277, 32063-32070.
[Cecconi 2002] Cecconi, I.; Scaloni, A.; Rastelli, G.; Moroni, M.; Vilardo, P.G.; Costantino, L.; Cappiello, M.; Garland, D.; Carper, D.; Petrash, J.M.; Del Corso, A.; Mura, U. Oxidative modification of aldose reductase induced by copper ion. Definition of the metal-protein interaction mechanism (2002), J. Biol. Chem., 277, 42017-42027.
[Galvez 2003] Galvez, A.S.; Ulloa, J.A.; Chiong, M.; Criollo, A.; Eisner, V.; Barros, L.F.; Lavandero, S. Aldose reductase induced by hyperosmotic stress mediates cardiomyocyte apoptosis: differential effects of sorbitol and mannitol (2003), J. Biol. Chem., 278, 38484-38494.
[Chang 2002] Chang, K.C.; Paek, K.S.; Kim, H.J.; Lee, Y.S.; Yabe-Nishimura, C.; Seo, H.G. Substrate-induced up-regulation of aldose reductase by methylglyoxal, a reactive oxoaldehyde elevated in diabetes (2002), Mol. Pharmacol., 61, 1184-1191.
[Dal Monte 2005] Dal Monte, M.; Del Corso, A.; Moschini, R.; Cappiello, M.; Amodeo, P.; Mura, U. Zofenoprilat-glutathione mixed disulfide as a specific S-thiolating agent of bovine lens aldose reductase (2005), Antioxid. Redox Signal., 7, 841-848.
[Moschini 2006] Moschini, R.; Marini, I.; Malerba, M.; Cappiello, M.; Del Corso, A.; Mura, U. Chaperone-like activity of alpha-crystallin toward aldose reductase oxidatively stressed by copper ion (2006), Arch. Biochem. Biophys., 453, 13-17.
[Du 2006] Du, Z.Y.; Bao, Y.D.; Liu, Z.; Qiao, W.; Ma, L.; Huang, Z.S.; Gu, L.Q.; Chan, A.S. Curcumin analogs as potent aldose reductase inhibitors (2006), Arch. Pharm., 339, 123-128.
[Maccari 2005] Maccari, R.; Ottana, R.; Curinga, C.; Vigorita, M.G.; Rakowitz, D.; Steindl, T.; Langer, T. Structure-activity relationships and molecular modelling of 5-arylidene-2,4-thiazolidinediones active as aldose reductase inhibitors (2005), Bioorg. Med. Chem., 13, 2809-2823.
[Rakowitz 2006] Rakowitz, D.; Maccari, R.; Ottana, R.; Vigorita, M.G. In vitro aldose reductase inhibitory activity of 5-benzyl-2,4-thiazolidinediones (2006), Bioorg. Med. Chem., 14, 567-574.
[Srivastava 2006] Srivastava, S.; Ramana, K.V.; Tammali, R.; Srivastava, S.K.; Bhatnagar, A. Contribution of aldose reductase to diabetic hyperproliferation of vascular smooth muscle cells (2006), Diabetes, 55, 901-910.
[Srivastava 2005] Srivastava, S.; Tammali, R.; Chandra, D.; Greer, D.A.; Ramana, K.V.; Bhatnagar, A.; Srivastava, S.K. Regulation of lens aldose reductase activity by nitric oxide (2005), Exp. Eye Res., 81, 664-672.
[Hwang 2005] Hwang, Y.C.; Shaw, S.; Kaneko, M.; Redd, H.; Marrero, M.B.; Ramasamy, R. Aldose reductase pathway mediates JAK-STAT signaling: a novel axis in myocardial ischemic injury (2005), FASEB J., 19, 795-797.
[Drel 2006] Drel, V.R.; Pacher, P.; Stevens, M.J.; Obrosova, I.G. Aldose reductase inhibition counteracts nitrosative stress and poly(ADP-ribose) polymerase activation in diabetic rat kidney and high-glucose-exposed human mesangial cells (2006), Free Radic. Biol. Med., 40, 1454-1465.
[Kaiserova 2006] Kaiserova, K.; Srivastava, S.; Hoetker, J.D.; Awe, S.O.; Tang, X.L.; Cai, J.; Bhatnagar, A. Redox activation of aldose reductase in the ischemic heart (2006), J. Biol. Chem., 281, 15110-15120.
[Ramana 2006a] Ramana, K.V.; Bhatnagar, A.; Srivastava, S.; Yadav, U.C.; Awasthi, S.; Awasthi, Y.C.; Srivastava, S.K. Mitogenic responses of vascular smooth muscle cells to lipid peroxidation-derived aldehyde 4-hydroxy-trans-2-nonenal (HNE): role of aldose reductase-catalyzed reduction of the HNE-glutathione conjugates in regulating cell growth (2006), J. Biol. Chem., 281, 17652-17660.
[Mylari 2005] Mylari, B.L.; Armento, S.J.; Beebe, D.A.; Conn, E.L.; Coutcher, J.B.; Dina, M.S.; OGorman, M.T.; Linhares, M.C.; Martin, W.H.; Oates, P.J.; Tess, D.A.; Withbroe, G.J.; Zembrowski, W.J. A novel series of non-carboxylic acid, non-hydantoin inhibitors of aldose reductase with potent oral activity in diabetic rat models: 6-(5-chloro-3-methylbenzofuran-2-sulfonyl)-2H-pyridazin-3-one and congeners (2005), J. Med. Chem., 48, 6326-6339.
[Da Settimo 2005b] Da Settimo, F.; Primofiore, G.; La Motta, C.; Sartini, S.; Taliani, S.; Simorini, F.; Marini, A.M.; Lavecchia, A.; Novellino, E.; Boldrini, E. Naphtho[1,2-d]isothiazole acetic acid derivatives as a novel class of selective aldose reductase inhibitors (2005), J. Med. Chem., 48, 6897-6907.
[Pau 2006] Pau, A.; Asproni, B.; Murineddu, G.; Boatto, G.; Grella, G.E.; Rakowitz, D.; Costantino, L.; Pinna, G.A. Thienocinnolinone alkanoic acid derivatives as aldose reductase inhibitors (2006), Med. Chem., 2, 39-45.
[Jang 2007] Jang, D.S.; Lee, G.Y.; Kim, Y.S.; Lee, Y.M.; Kim, C.S.; Yoo, J.L.; Kim, J.S. Anthraquinones from the seeds of Cassia tora with inhibitory activity on protein glycation and aldose reductase (2007), Biol. Pharm. Bull., 30, 2207-2210.
[Lee 2008a] Lee, Y.S.; Kang, Y.H.; Jung, J.Y.; Kang, I.J.; Han, S.N.; Chung, J.S.; Shin, H.K.; Lim, S.S. Inhibitory constituents of aldose reductase in the fruiting body of Phellinus linteus (2008), Biol. Pharm. Bull., 31, 765-768.
[Alexiou 2008] Alexiou, P.; Nicolaou, I.; Stefek, M.; Kristl, A.; Demopoulos, V.J. Design and synthesis of N-(3,5-difluoro-4-hydroxyphenyl)benzenesulfonamides as aldose reductase inhibitors (2008), Bioorg. Med. Chem., 16, 3926-3932.
[Stefek 2008] Stefek, M.; Snirc, V.; Djoubissie, P.O.; Majekova, M.; Demopoulos, V.; Rackova, L.; Bezakova, Z.; Karasu, C.; Carbone, V.; El-Kabbani, O. Carboxymethylated pyridoindole antioxidants as aldose reductase inhibitors: Synthesis, activity, partitioning, and molecular modeling (2008), Bioorg. Med. Chem., 16, 4908-4920.
[Bozdag-Duendar 2008] Bozdag-Duendar, O.; Evranos, B.; Das-Evcimen, N.; Sarikaya, M.; Ertan, R. Synthesis and aldose reductase inhibitory activity of some new chromonyl-2,4-thiazolidinediones (2008), Eur. J. Med. Chem., 43, 2412-2417.
[Das-Evcimen 2008] Das-Evcimen, N.; Bozdag-Dundar, O.; Sarikaya, M.; Ertan, R. In vitro aldose reductase inhibitory activity of some flavonyl-2,4-thiazolidinediones (2008), J. Enzyme Inhib. Med. Chem., 23, 297-301.
[Wang 2007] Wang, S.; Yan, J.; Hao, D.; Niu, X.; Cheng, M. Synthesis and activity of a new series of (Z)-3-phenyl-2-benzoylpropenoic acid derivatives as aldose reductase inhibitors (2007), Molecules, 12, 885-895.
[Chung 2009] Chung, R.; Endo, S.; Hara, A.; El-Kabbani, O. Crystallization and preliminary X-ray analysis of a rat aldose reductase-like protein (AKR1B14) (2009), Acta Crystallogr. Sect. F, 65, 395-397.
[Jung 2008a] Jung, H.A.; Yoon, N.Y.; Bae, H.J.; Min, B.S.; Choi, J.S. Inhibitory activities of the alkaloids from Coptidis Rhizoma against aldose reductase (2008), Arch. Pharm. Res., 31, 1405-1412.
[Endo 2009b] Endo, S.; Matsunaga, T.; Mamiya, H.; Hara, A.; Kitade, Y.; Tajima, K.; El-Kabbani, O. Characterization of a rat NADPH-dependent aldo-keto reductase (AKR1B13) induced by oxidative stress (2009), Chem. Biol. Interact., 178, 151-157.
[Reddy 2009] Reddy, A.B.; Ramana, K.V.; Srivastava, S.; Bhatnagar, A.; Srivastava, S.K. Aldose reductase regulates high glucose-induced ectodomain shedding of tumor necrosis factor (TNF)-alpha via protein kinase C-delta and TNF-alpha converting enzyme in vascular smooth muscle cells (2009), Endocrinology, 150, 63-74.
[Lee 2009] Lee, S.J.; Park, W.H.; Park, S.D.; Moon, H.I. Aldose reductase inhibitors from Litchi chinensis Sonn (2009), J. Enzyme Inhib. Med. Chem., 24, 957-959.
[Ha 2009] Ha, D.T.; Ngoc, T.M.; Lee, I.; Lee, Y.M.; Kim, J.S.; Jung, H.; Lee, S.; Na, M.; Bae, K. Inhibitors of aldose reductase and formation of advanced glycation end-products in moutan cortex (Paeonia suffruticosa) (2009), J. Nat. Prod., 72, 1465-1470.
[Jung 2008b] Jung, H.A.; Yoon, N.Y.; Kang, S.S.; Kim, Y.S.; Choi, J.S. Inhibitory activities of prenylated flavonoids from Sophora flavescens against aldose reductase and generation of advanced glycation endproducts (2008), J. Pharm. Pharmacol., 60, 1227-1236.
[Hallam 2010] Hallam, K.M.; Li, Q.; Ananthakrishnan, R.; Kalea, A.; Zou, Y.S.; Vedantham, S.; Schmidt, A.M.; Yan, S.F.; Ramasamy, R. Aldose reductase and AGE-RAGE pathways: central roles in the pathogenesis of vascular dysfunction in aging rats (2010), Aging Cell, 9, 776-784.
[Kim 2010] Kim, N.H.; Kim, Y.S.; Lee, Y.M.; Jang, D.S.; Kim, J.S. Inhibition of aldose reductase and xylose-induced lens opacity by puerariafuran from the roots of Pueraria lobata (2010), Biol. Pharm. Bull., 33, 1605-1609.
[Lee 2010] Lee, Y.S.; Kim, S.H.; Jung, S.H.; Kim, J.K.; Pan, C.H.; Lim, S.S. Aldose reductase inhibitory compounds from Glycyrrhiza uralensis (2010), Biol. Pharm. Bull., 33, 917-921.
[Kato 2010] Kato, A.; Kobayashi, K.; Narukawa, K.; Minoshima, Y.; Adachi, I.; Hirono, S.; Nash, R.J. 6,7-Dihydroxy-4-phenylcoumarin as inhibitor of aldose reductase 2 (2010), Bioorg. Med. Chem. Lett., 20, 5630-5633.
[Pegklidou 2010] Pegklidou, K.; Koukoulitsa, C.; Nicolaou, I.; Demopoulos, V.J. Design and synthesis of novel series of pyrrole based chemotypes and their evaluation as selective aldose reductase inhibitors. A case of bioisosterism between a carboxylic acid moiety and that of a tetrazole (2010), Bioorg. Med. Chem., 18, 2107-2114.
[Maccari 2010] Maccari, R.; Ciurleo, R.; Giglio, M.; Cappiello, M.; Moschini, R.; Corso, A.D.; Mura, U.; Ottana, R. Identification of new non-carboxylic acid containing inhibitors of aldose reductase (2010), Bioorg. Med. Chem., 18, 4049-4055.
[Tammali 2010] Tammali, R.; Saxena, A.; Srivastava, S.K.; Ramana, K.V. Aldose reductase regulates vascular smooth muscle cell proliferation by modulating G1/S phase transition of cell cycle (2010), Endocrinology, 151, 2140-2150.
[Obrosova 2010] Obrosova, I.G.; Maksimchyk, Y.; Pacher, P.; Agardh, E.; Smith, M.L.; El-Remessy, A.B.; Agardh, C.D. Evaluation of the aldose reductase inhibitor fidarestat on ischemia-reperfusion injury in rat retina (2010), Int. J. Mol. Med., 26, 135-142.
[Xu 2010] Xu, Z.; Yang, H.; Zhou, M.; Feng, Y.; Jia, W. Inhibitory effect of total lignan from fructus Arctii on aldose reductase (2010), Phytother. Res., 24, 472-473.
[Stefek 2011] Stefek, M.; Tsantili-Kakoulidou, A.; Milackova, I.; Juskova, M.; Snirc, V.; Triantos, N. (2-Benzyl-2,3,4,5-tetrahydro-1H-pyrido[4,3-b]indol-8-yl)-acetic acid: an aldose reductase inhibitor and antioxidant of zwitterionic nature (2011), Bioorg. Med. Chem., 19, 7181-7185.
[Yang 2012] Yang, Y.; Zhang, S.; Wu, B.; Ma, M.; Chen, X.; Qin, X.; He, M.; Hussain, S.; Jing, C.; Ma, B.; Zhu, C. An efficient synthesis of quinoxalinone derivatives as potent inhibitors of aldose reductase (2012), ChemMedChem, 7, 823-835.
[Zheng 2012a] Zheng, X.; Zhang, L.; Chen, W.; Chen, Y.; Xie, W.; Hu, X. Partial inhibition of aldose reductase by nitazoxanide and its molecular basis (2012), ChemMedChem, 7, 1921-1923.
[Ramunno 2012] Ramunno, A.; Cosconati, S.; Sartini, S.; Maglio, V.; Angiuoli, S.; La Pietra, V.; Di Maro, S.; Giustiniano, M.; La Motta, C.; Da Settimo, F.; Marinelli, L.; Novellino, E. Progresses in the pursuit of aldose reductase inhibitors: the structure-based lead optimization step (2012), Eur. J. Med. Chem., 51, 216-226.
[Nakamura 2013] Nakamura, S.; Fujimoto, K.; Matsumoto, T.; Ohta, T.; Ogawa, K.; Tamura, H.; Matsuda, H.; Yoshikawa, M. Structures of acylated sucroses and an acylated flavonol glycoside and inhibitory effects of constituents on aldose reductase from the flower buds of Prunus mume (2013), J. Nat. Med., 67, 799-806.
[Balestri 2015a] Balestri, F.; Cappiello, M.; Moschini, R.; Rotondo, R.; Buggiani, I.; Pelosi, P.; Mura, U.; Del-Corso, A. L-Idose: an attractive substrate alternative to D-glucose for measuring aldose reductase activity (2015), Biochem. Biophys. Res. Commun., 456, 891-895.
[Balestri 2015b] Balestri, F.; Cappiello, M.; Moschini, R.; Rotondo, R.; Abate, M.; Del-Corso, A.; Mura, U. Modulation of aldose reductase activity by aldose hemiacetals (2015), Biochim. Biophys. Acta, 1850, 2329-2339.
[Hussain 2014] Hussain, S.; Parveen, S.; Hao, X.; Zhang, S.; Wang, W.; Qin, X.; Yang, Y.; Chen, X.; Zhu, S.; Zhu, C.; Ma, B. Structure-activity relationships studies of quinoxalinone derivatives as aldose reductase inhibitors (2014), Eur. J. Med. Chem., 80, 383-392.
[Iqbal 2015] Iqbal, Z.; Hameed, S.; Ali, S.; Tehseen, Y.; Shahid, M.; Iqbal, J. Synthesis, characterization, hypoglycemic and aldose reductase inhibition activity of arylsulfonylspiro[fluorene-9,5-imidazolidine]-2,4-diones (2015), Eur. J. Med. Chem., 98, 127-138.
[Qin 2015] Qin, X.; Hao, X.; Han, H.; Zhu, S.; Yang, Y.; Wu, B.; Hussain, S.; Parveen, S.; Jing, C.; Ma, B.; Zhu, C. Design and synthesis of potent and multifunctional aldose reductase inhibitors based on quinoxalinones (2015), J. Med. Chem., 58, 1254-1267.
[Lee 2016] Lee, I.S.; Kim, Y.J.; Jung, S.H.; Kim, J.H.; Kim, J.S. Flavonoids from Litsea japonica inhibit AGEs formation and rat lense aldose reductase in vitro and vessel dilation in zebrafish (2016), Planta Med., 83, 318-325.
[Del-Corso 2013] Del-Corso, A.; Balestri, F.; Di Bugno, E.; Moschini, R.; Cappiello, M.; Sartini, S.; La-Motta, C.; Da-Settimo, F.; Mura, U. A new approach to control the enigmatic activity of aldose reductase (2013), PLoS ONE, 8, e74076.
[Celestina 2020] Celestina, S.; Sundaram, K.; Ravi, S. In vitro studies of potent aldose reductase inhibitors Synthesis, characterization, biological evaluation and docking analysis of rhodanine-3-hippuric acid derivatives (2020), Bioorg. Chem., 97, 103640 .
[Hlavac 2021] Hlavac, M.; Kovacikova, L.; Soltesova Prnova, M.; Addova, G.; Hanquet, G.; Stefek, M.; Bohac, A. Novel substituted N-benzyl(oxotriazinoindole) inhibitors of aldose reductase exploiting ALR2 unoccupied interactive pocket (2021), Bioorg. Med. Chem., 29, 115885 .
[Papastavrou 2017] Papastavrou, N.; Chatzopoulou, M.; Ballekova, J.; Cappiello, M.; Moschini, R.; Balestri, F.; Patsilinakos, A.; Ragno, R.; Stefek, M.; Nicolaou, I. Enhancing activity and selectivity in a series of pyrrol-1-yl-1-hydroxypyrazole-based aldose reductase inhibitors The case of trifluoroacetylation (2017), Eur. J. Med. Chem., 130, 328-335 .
[Yang 2019] Yang, Y.; Yang, Q.; Yu, J.; Wan, W.; Wei, X. Characterization of structural requirement for binding of gigantol and aldose reductase (2019), Front. Biosci. (Landmark Ed.), 24, 1024-1036 .
[Alim 2017] Alim, Z.; Kilinc, N.; Sengul, B.; Beydemir, S. Mechanism of capsaicin inhibition of aldose reductase activity (2017), J. Biochem. Mol. Toxicol., 31, e21898 .
[Lee 2017] Lee, H.E.; Kim, J.A.; Whang, W.K. Chemical constituents of smilax China l. stems and their inhibitory activities against glycation, aldose reductase, alpha-glucosidase, and lipase (2017), Molecules, 22, 451 .
[Celestina 2019] Celestina, S.K.; Sundaram, K.; Ravi, S. Novel derivatives of rhodanine-3-hippuric acid as active inhibitors of aldose reductase synthesis, biological evaluation, and molecular docking analysis (2019), Russ. J. Bioorg. Chem., 45, 405-415 .